Compound: Vindoline
KEGG compound C01626

Properties
* Formula: C25H32N2O6
* Exact mass: 456.2260
* Mol weight: 456.53

Reactions
* Acetyl-CoA + Deacetylvindoline <=> CoA + Vindoline (R03230, EC 2.3.1.107)
* Vindoline + Catharanthine <=> 3',4'-Anhydrovinblastine (R05858)

Pathways
* Indole alkaloid biosynthesis (map00901)
* Biosynthesis of alkaloids derived from shikimate pathway (map01063)
* Metabolic pathways (map01100)
* Biosynthesis of secondary metabolites (map01110)

Modules
* Vindoline biosynthesis, tabersonine => vindoline (M00965)

Classification
* Phytochemical compounds > Alkaloids > Alkaloids derived from tryptophan and anthranilic acid > Indole alkaloids
* Natural toxins > Phytotoxins > Alkaloids > Indole alkaloids
* Secondary metabolites in pathway maps [br08011.html] > Biosynthetic pathways and modules of secondary metabolites

Cross-references
* CAS: 2182-14-1
* PubChem: 4777
* ChEBI: 16380
* KNApSAcK: C00001784 C00024613
* 3DMET: B01473
* NIKKAJI: J215.732B
